Automatic matches of the figure's words to Homo sapiens gene names (unchecked): COBL, MT-CYB

Caption: —Schematic representation of the vitamin B12 synthesis pathway in M. tuberculosis.
Paper: Purifying Selective Pressure Suggests the Functionality of a Vitamin B12 Biosynthesis Pathway in a Global Population of Mycobacterium tuberculosis. Alina Minias, et al. Genome Biol Evol. 2018 Sep;10(9):2326-2337. PMC6363050, Fig . 1
Pathway figure: Purifying Selective Pressure Suggests the Functionality of a Vitamin B12 Biosynthesis Pathway in a Global Population of Mycobacterium tuberculosis
